RAB9A: pathway-derived functional interactions
Reactome functional interaction network. Organism: Homo sapiens.

RAB9A is acted on by [catalysis] DENND2A.
RAB9A is functionally linked, without direction, to [same complex, shared input] GCC2, RHOBTB3, STX10, STX16, VPS51, VPS52, VPS53, VPS54, VTI1A.
RAB9A is functionally linked, without direction, to [same complex] CHM, CHML, GDI1, GDI2, IGF2R, M6PR, PLIN3, RABEPK, VAMP3.